Equation: (1R,2S)-ephedrine + NAD(+) = (R)-2-methylimino-1-phenylpropan-1-ol + NADH + 2 H(+)
Left side:
- (1R,2S)-ephedrine [(−)-ephedrinium]: CHEBI:57295; formula C10H16NO, charge 1; SMILES C[NH2+][C@@H](C)[C@H](O)c1ccccc1
- NAD(+) [NAD(1−)]: CHEBI:57540; formula C21H26N7O14P2, charge -1; SMILES NC(=O)c1ccc[n+]([C@@H]2O[C@H](COP(=O)([O-])OP(=O)([O-])OC[C@H]3O[C@@H](n4cnc5c(N)ncnc54)[C@H](O)[C@@H]3O)[C@@H](O)[C@H]2O)c1
Right side:
- (R)-2-methylimino-1-phenylpropan-1-ol: CHEBI:16825; formula C10H13NO, charge 0; SMILES CN=C(C)[C@H](O)c1ccccc1
- NADH [NADH(2−)]: CHEBI:57945; formula C21H27N7O14P2, charge -2; SMILES NC(=O)C1=CN([C@@H]2O[C@H](COP(=O)([O-])OP(=O)([O-])OC[C@H]3O[C@@H](n4cnc5c(N)ncnc54)[C@H](O)[C@@H]3O)[C@@H](O)[C@H]2O)C=CC1
- 2 x H(+) [hydron]: CHEBI:15378; formula H, charge 1; SMILES [H+]
Reaction SMILES (left to right): C[NH2+][C@@H](C)[C@H](O)C1=CC=CC=C1.NC(=O)C1=CC=C[N+]([C@@H]2O[C@H](COP(=O)([O-])OP(=O)([O-])OC[C@H]3O[C@@H](N4C=NC5=C4N=CN=C5N)[C@H](O)[C@@H]3O)[C@@H](O)[C@H]2O)=C1>>CN=C(C)[C@H](O)C1=CC=CC=C1.NC(=O)C1=CN([C@@H]2O[C@H](COP(=O)([O-])OP(=O)([O-])OC[C@H]3O[C@@H](N4C=NC5=C4N=CN=C5N)[C@H](O)[C@@H]3O)[C@@H](O)[C@H]2O)C=CC1.[H+].[H+]
Status: approved, chemically balanced.
Specific form of: A + NADH + H(+) = AH2 + NAD(+) (RHEA:11356)

Literature: PMID:7405363

Enzyme classification: EC 1.5.1.18, (-)-ephedrine dehydrogenase
Gene Ontology function: GO:0047877 ephedrine dehydrogenase activity
Cross-references: MetaCyc EPHEDRINE-DEHYDROGENASE-RXN; KEGG R03614
Rhea entry RHEA:16289.
